Reaction catalysed:
- Co(I)-[methylamine-specific corrinoid protein] + methylamine + H(+) = methyl-Co(III)-[methylamine-specific corrinoid protein] + NH4(+)
Rhea reactions: Co(I)-[methylamine-specific corrinoid protein] + methylamine + H(+) = methyl-Co(III)-[methylamine-specific corrinoid protein] + NH4(+) (RHEA:26059)
Pathways recorded on its proteins:
- One-carbon metabolism; methanogenesis from methylamine (8)

Swiss-Prot proteins (8 in 4 organisms):
- Methanosarcina acetivorans (strain ATCC 35395 / DSM 2834 / JCM 12185 / C2A): mtmB1 (P58865), mtmB2 (P58866)
- Methanosarcina barkeri: mtmB1 (O30642), mtmB2 (Q9P9L4)
- Methanosarcina barkeri (strain Fusaro / DSM 804): mtmB1 (Q46E72), mtmB2 (P0C0W3), mtmB3 (P0C0W4)
- Methanosarcina mazei (strain ATCC BAA-159 / DSM 3647 / Goe1 / Go1 / JCM 11833 / OCM 88) (Methanosarcina frisia): mtmB1 (P58969)

This is EC 2.1.1.248, [methylamine--corrinoid protein] Co-methyltransferase.
Other names: monomethylamine methyltransferase
Class: Transferases (EC 2.-.-.-) > Transferring one-carbon groups (EC 2.1.-.-) > Methyltransferases (EC 2.1.1.-)
Comments:
- The enzyme, which catalyzes the transfer of a methyl group from methylamine to a methylamine-specific corrinoid protein (MtmC), is involved in methanogenesis from methylamine.
- The enzyme contains the unusual amino acid pyrrolysine.
- Methylation of the corrinoid protein requires the central cobalt to be in the Co(I) state.
- During methylation the cobalt is oxidized to the Co(III) state.
- The methylated corrinoid protein is substrate for EC 2.1.1.247.
